D-tagatose 6-phosphate degradation in Salmonella newport (strain SL254)

Class: Carbohydrate metabolism

Sub-pathway: D-glyceraldehyde 3-phosphate and glycerone phosphate from D-tagatose 6-phosphate
Step 2 of 2: D-tagatose-1,6-bisphosphate aldolase subunit GatY, gene gatY (SNSL254_A3514), UniProt B4T6B9, EC 4.1.2.40
  D-tagatofuranose 1,6-bisphosphate = D-glyceraldehyde 3-phosphate + dihydroxyacetone phosphate [RHEA:22948]
  Cofactors: Zn(2+)
  Function: Catalytic subunit of the tagatose-1,6-bisphosphate aldolase GatYZ, which catalyzes the reversible aldol condensation of dihydroxyacetone phosphate (DHAP or glycerone-phosphate) with glyceraldehyde 3-phosphate (G3P) to produce tagatose 1,6-bisphosphate (TBP). Requires GatZ subunit for full activity and stability. Is involved in the catabolism of galactitol.
  Evidence for the pathway: by sequence model
Step 2 of 2: D-tagatose-1,6-bisphosphate aldolase subunit GatZ, gene gatZ (SNSL254_A3515), UniProt B4T6C0
  Function: Component of the tagatose-1,6-bisphosphate aldolase GatYZ that is required for full activity and stability of the Y subunit. Could have a chaperone-like function for the proper and stable folding of GatY. When expressed alone, GatZ does not show any aldolase activity. Is involved in the catabolism of galactitol.
  Evidence for the pathway: by sequence model
